Reaction: adenosine 3',5'-bisphosphate (MNXM1103458) [side 1] + 3'-phosphoadenylyl sulfate (MNXM1104555) [side 2] = adenosine 3',5'-bisphosphate (MNXM1103458) [side 2] + 3'-phosphoadenylyl sulfate (MNXM1104555) [side 1]
Mass and charge balanced. Transport between compartments.
Compounds:
- adenosine 3',5'-bisphosphate (MNXM1103458; chebi:58343), C10H11N5O10P2, charge -4, SMILES NC1=NC=NC2=C1N=CN2[C@@H]1O[C@H](COP(=O)([O-])[O-])[C@@H](OP(=O)([O-])[O-])[C@H]1O
- 3'-phosphoadenylyl sulfate (MNXM1104555; chebi:58339), C10H11N5O13P2S, charge -4, SMILES NC1=NC=NC2=C1N=CN2[C@@H]1O[C@H](COP(=O)([O-])OS(=O)(=O)[O-])[C@@H](OP(=O)([O-])[O-])[C@H]1O

The same reaction in each source database:
- BiGG: 3'-Phosphoadenylyl sulfate [cytosol] + Adenosine 3',5'-bisphosphate [chloroplast] = Adenosine 3',5'-bisphosphate [cytosol] + 3'-Phosphoadenylyl sulfate [chloroplast]
- Rhea: 3'-phosphoadenylyl sulfate(in) + adenosine 3',5'-bisphosphate(out) = 3'-phosphoadenylyl sulfate(out) + adenosine 3',5'-bisphosphate(in)
- ModelSEED: 3-phosphoadenylylsulfate [outside] + Adenosine 3-5-bisphosphate [inside] = 3-phosphoadenylylsulfate [inside] + Adenosine 3-5-bisphosphate [outside]

Names: PAPS:PAP antiporter, chloroplast; PAPS:PAP antiporter; R_PAPSPAPthr

Source identifiers: BiGG PAPSPAPthr, Rhea 76063, ModelSEED rxn34395
MetaNetX MNXR188611
